MNXR148133: GDP-6-deoxy-D-mannose:NAD+ 4-oxidoreductase

Reaction: NADH + GDP-4-dehydro-alpha-D-rhamnose + H(+) = GDP-alpha-D-rhamnose + NAD(+)
Mass and charge balanced.
Compounds:
- NADH (MNXM10; chebi:57945), C21H27N7O14P2, charge -2, SMILES NC(=O)C1=CN([C@@H]2O[C@H](COP(=O)([O-])OP(=O)([O-])OC[C@H]3O[C@@H](N4C=NC5=C4N=CN=C5N)[C@H](O)[C@@H]3O)[C@@H](O)[C@H]2O)C=CC1
- GDP-4-dehydro-alpha-D-rhamnose (MNXM1104155; chebi:57964), C16H21N5O15P2, charge -2, SMILES C[C@H]1O[C@H](OP(=O)([O-])OP(=O)([O-])OC[C@H]2O[C@@H](N3C=NC4=C3N=C(N)NC4=O)[C@H](O)[C@@H]2O)[C@@H](O)[C@@H](O)C1=O
- H(+) (MNXM1; mnx:PROTON), H, charge 1, SMILES [H+]
- GDP-alpha-D-rhamnose (MNXM1829; chebi:58224), C16H23N5O15P2, charge -2, SMILES C[C@H]1O[C@H](OP(=O)([O-])OP(=O)([O-])OC[C@H]2O[C@@H](N3C=NC4=C3N=C(N)NC4=O)[C@H](O)[C@@H]2O)[C@@H](O)[C@@H](O)[C@@H]1O
- NAD(+) (MNXM8; chebi:57540), C21H26N7O14P2, charge -1, SMILES NC(=O)C1=CC=C[N+]([C@@H]2O[C@H](COP(=O)([O-])OP(=O)([O-])OC[C@H]3O[C@@H](N4C=NC5=C4N=CN=C5N)[C@H](O)[C@@H]3O)[C@@H](O)[C@H]2O)=C1
EC numbers: 1.1.1.187 (GDP-4-dehydro-D-rhamnose reductase); 1.1.1.281 (GDP-4-dehydro-6-deoxy-D-mannose reductase)

The same reaction in each source database:
- KEGG R03397 (GDP-6-deoxy-D-mannose:NAD+ 4-oxidoreductase): GDP-6-deoxy-D-mannose + NAD+ <=> GDP-4-dehydro-6-deoxy-D-mannose + NADH + H+
- Rhea 13825: GDP-alpha-D-rhamnose + NAD(+) = GDP-4-dehydro-alpha-D-rhamnose + NADH + H(+)
- ModelSEED rxn02438 (GDP-6-deoxy-D-mannose:NAD+ 4-oxidoreductase; GDP-4-dehydro-6-deoxy-D-mannose reductase; GDP-4-keto-6-deoxy-D-mannose reductase [ambiguous]; GDP-6-deoxy-D-lyxo-4-hexulose reductase; GDP-6-deoxy-D-mannose:NAD(P)+ 4-oxidoreductase (D-rhamnose-forming); R03397; Rmd): NAD + GDP-D-rhamnose = NADH + H+ + GDP-4-dehydro-D-rhamnose
